Multicompartmental model for apolipoprotein B-100 (apoB) and triglyceride (TG) metabolism in very low density lipoprotein (VLDL) subfractions
A continuous-time adaptive particle filter for estimations under measurement time uncertainties with an application to a plasma-leucine mixed effects model. Annette Krengel, et al. BMC Syst Biol. 2013;7:8-8. PMC3848953, F7

Multicompartmental model for apolipoprotein B-100 (apoB) and triglyceride (TG) metabolism in very low density lipoprotein (VLDL) subfractions. This multicompartmental model was developed in []. Circles depict compartments and arrows depict fluxes between compartments. The model includes separate modules for leucine (yellow) and glycerol (red). The free leucine plasma kinetics is modeled by two pools (3 and 4) and a plasma compartment (1), which interchange materials with an intrahepatic compartment (2). Compartment 2 feeds the apoB synthetic machinery. For glycerol, the plasma compartment (13) is connected to a pooling compartment (12) and feeds TG synthesis, which consists of a fast pathway (14) and a slow pathway (21). The assembly of lipoprotein is modeled by separate delays for apoB (11) and TG (22). The plasma kinetics of apoB and TG is modeled by a four-compartment hydrolysis chain, consisting of compartments 5, 6, 8, and 10 for apoB and compartments 15, 16, 18, and 20 for TG. Compartments 5/15 and 6/16 are associated with VLDL1, together with a slowly decaying compartment 7/17. Compartments 8/18 and 10/20 together with the slowly decaying compartment 9/19 form the VLDL2 module. Lipolysis of TG is modeled to take place in the transfer between two compartments. For details on the full model, see [,], or []. For our purposes, we use a restricted model consisting of the leucine pool, e.g. compartments 1 to 4, see also Figure .

Candidate Homo sapiens genes, from OCR of the figure and alias matching: TG, APOB
